HBP1 (Homo sapiens): relations recorded in Comparative Toxicogenomics Database
Pathway Commons computed the links between genes from records about chemicals. Many just mean that two genes share a chemical or a treatment in the cited papers.

HBP1 has its expression controlled by INS [PMID 28628672]; PIK3CA [PMID 20453058]; PPARA [PMID 19710929].
HBP1 has its state changed by AQP7 [PMID 11972053, 32406909]; AQP9 [PMID 11972053, 19341753, 32406909]; AS3MT [PMID 28537708, 32406909]; CTSL [PMID 23968587, 32406909]; CYP2D6 [PMID 21402134, 37329354]; CYP2E1 [PMID 15051535, 37329354]; CYP3A4 [PMID 21402134, 37329354]; CYP3A5 [PMID 21402134, 37329354]; GSTO1 [PMID 16930657, 32406909]; MPO [PMID 1666626, 37329354]; PNP [PMID 12928150, 19248796, 32406909]; SLCO1B1 [PMID 16479312, 32406909].
HBP1 is affected by (+)-catechin [PMID 24763279]; (-)-demecolcine [PMID 23649840]; 14-Deoxy-11,12-didehydroandrographolide [PMID 22101062]; 17beta-estradiol [PMID 18556351, 23019147, 31614463]; 3-isobutyl-1-methyl-7H-xanthine [PMID 28628672]; Aroclor 1254 [PMID 16934159, 23650126]; Arsenic Trioxide [PMID 20458559]; FR900359 [PMID 37730182]; Lactic Acid [PMID 30851411]; N(alpha)-methyl-L-tryptophan [PMID 22595364, 31054353]; Silver [PMID 26014281]; Zinc deficiency [PMID 18593933]; aflatoxin B1 [PMID 27153756]; all-trans-retinoic acid [PMID 23724009]; arsenite(3-) [PMID 32406909]; benzo[a]pyrene [PMID 27901495]; benzo[a]pyrene diol epoxide I [PMID 20018196]; bisphenol A [PMID 25181051, 28628672, 31601247, 33670352]; bisphenol F [PMID 28628672]; calcitriol [PMID 21592394]; cisplatin [PMID 24211769]; cobalt dichloride [PMID 19320972, 19376846]; copper(II) oxide [PMID 22077320]; copper(II) sulfate [PMID 19549813]; coumestrol [PMID 19167446].
HBP1 is affected by cyclosporin A [PMID 20106945, 21632981, 25562108]; dexamethasone [PMID 28628672]; dicrotophos [PMID 28302478]; doxorubicin [PMID 29803840]; ethyl methanesulfonate [PMID 23649840, 24211769]; etoposide [PMID 24211769]; formaldehyde [PMID 23649840]; fulvestrant [PMID 31601247]; gallic acid [PMID 34408198]; genistein [PMID 23019147]; geraniol [PMID 27683099]; hexadecanoic acid [PMID 28073184]; hydrogen peroxide [PMID 20044591]; hydroquinone [PMID 37329354]; hydroxyurea [PMID 24211769]; indometacin [PMID 28628672]; leflunomide [PMID 28988120]; menadione [PMID 20044591]; methyl methanesulfonate [PMID 23649840, 24211769]; mitomycin C [PMID 24211769]; motexafin gadolinium [PMID 16357179]; naphthoquinone [PMID 23811387]; nickel atom [PMID 23195993]; niclosamide [PMID 27542212, 36318118]; paracetamol [PMID 21420995].
HBP1 is affected by pirinixic acid [PMID 19710929]; progesterone [PMID 18070364]; pyrvinium [PMID 27542212]; quercetin [PMID 21632981]; raloxifene hydrochloride [PMID 16497877]; rotenone [PMID 29955902]; silicon dioxide [PMID 25895662]; sirolimus [PMID 25307878, 27542212]; sodium arsenite [PMID 28595984, 34032870]; tert-butyl hydroperoxide [PMID 15336504]; testosterone [PMID 21592394]; tunicamycin [PMID 22378314]; uranium atom [PMID 15672453]; urethane [PMID 28818685]; valproic acid [PMID 19101580, 23179753, 25979313]; vorinostat [PMID 27188386]; zinc acetate [PMID 16357179].
HBP1 is in a complex with G3BP1; GATA2.